Polidocanol
Mus musculus, Comparative Toxicogenomics Database, MeSH D000077423

Effects on cell and tissue processes:
- Polidocanol results in decreased morphogenesis of an epithelium, in Nasal Cavity, Epithelium (PMID 29895311)
